Automatic matches of the figure's words to Homo sapiens gene names (unchecked): SYK, SRC, BAX

Caption: Cross-talk between growth factors and integrins in endothelial cells. VEGF binding to VEGFR-2 results in receptor dimerization and phosphorylation of specific tyrosine residues within the intracellular domain of the receptor. PLCγ, Sck, and VRAP (not depicted) all interact directly with VEGFR-2. The mechanism of activation of FAK, Src, MAPK, PI 3-kinase, and AKT by VEGFR-2 is less clearly understood. Recent work indicates that VEGF-mediated Src activation promotes FAK association with αVβ5. The extracellular domain of β3 directs association of αVβ3 with VEGFR-2. Engagement of either VEGFR-2 or αVβ3 enhances the function of the reciprocal receptor. Binding of ECM proteins to αVβ3 triggers phosphorylation of tyrosine residues located in the intracellular domain of the β3 chain and induces receptor clustering. Signaling molecules activated by ligation and/or clustering of αVβ3 include FAK, Src, MAPK, PI 3-kinase, and Rho family members. Recent evidence suggests a role for an unidentified arachidonic acid (AA) metabolite in αVβ3 activation of Rac. Phosphorylation of intracellular tyrosine residues of VEGFR-2 occurs in response to αVβ3 ligation. The p53/bax pathway linked to apoptosis is suppressed by αVβ3 engagement. The proapoptotic mediator caspase 8 may be activated by unligated αVβ3-dependent membrane recruitment. Additionally, ligation of either αVβ3 or αVβ5 may influence the function of the reciprocal receptor.
Paper: Tiny dancers. Susan S. Smyth, et al. J Cell Biol. 2002 Jul 8;158(1):17-21. PMC2173020, F1
Pathway figure: Cross-talk between growth factors and integrins in endothelial cells
